Curated chemical-gene interactions, Comparative Toxicogenomics Database
Organism: Rattus norvegicus

The compound results in decreased expression of protein:
- Nos3, Slc20a1, Tgfb1 (PMID 19092814)

The compound results in increased expression of mRNA:
- Casr (PMID 19092814)

The compound results in increased expression of protein:
- Casr (PMID 19092814)

Interactions in context:
- the compound inhibits the reaction [[Adenine co-treated with Phosphorus] results in increased metabolism of HNRNPD protein] (PMID 16291838)
- the compound inhibits the reaction [[Adenine co-treated with Phosphorus] results in increased expression of PTH protein] (PMID 16291838)

Compound: N-(2-chlorophenylpropyl)-1-(3-methoxyphenyl)ethylamine (MeSH C107873)
